Pathway figure: Pathogenesis of liver cancer
Paper: Targeting mitochondrial dysfunction to intervene in liver cancer. Maomao Li, et al. Cancer Biol Med. 2025 Oct 15;22(10). PMC12533757, F3
Text mining of the figure suggests these Homo sapiens genes: CTNNB1, TP53, MTOR, ME3

Caption: The pathogenesis of liver cancer. The pathologic mechanisms of liver cancer mainly include the following six parts: (A) Genetic and epigenetic abnormalities mainly include changes, such as TP53 mutations, β-catenin up-regulation, and methylation (e.g., regarding the molecular mechanism related to histone methylation modification and gene transcription regulation, the process by which Me3 mediated by PRC2 inhibits the transcription initiation of RNAPII). These changes drive the occurrence of liver cancer by influencing gene expression. (B) Abnormal activation of the signaling pathways, such as the PI3K/AKT/mTOR pathway, inhibits tumor cell autophagy and the abnormal Hippo signaling pathway, both of which promote the formation of liver cancer. (C) Chronic liver injury and inflammatory states, such as hepatitis virus infection and hepatic fibrosis, increase the oxidative stress of hepatocytes and ultimately lead to liver cancer. (D) Metabolic reprogramming, such as the Warburg effect, emphasize how glycolysis, mitochondrial oxidative stress, and electron transport chain abnormalities promote the development of liver cancer. (E) Synergy of the TME, including inflammatory factors, such as IL-6 and TNF-α, and growth factors, such as VEGF, regulate angiogenesis and the interaction of immune cells, thus aggravating liver cancer. (F) The immune escape mechanism, such as the immune checkpoint inhibitor, PD-L1, has a crucial role in this process. CAFs, cancer-associated fibroblasts; HSCs, hepatic stellate cells; Me3, histone H3 lysine 27 methylation; PRC2, polycomb repressive complex 2; RNAPII, RNA polymerase II; TME, tumor microenvironment
